Pathway figure: IL-33 signaling contributes to the pathogenesis of myeloproliferative neoplasms
Paper: IL-33 signaling contributes to the pathogenesis of myeloproliferative neoplasms. Lukas F. Mager, et al. J Clin Invest. 2015 Jul 1;125(7):2579-2591. PMC4563674, F9
Possible Homo sapiens genes, matched automatically to the figure's text: CSF2, IL6, IL33, JAK1, JAK2, PSMA7, JAK3, TYK2, INPP5D, STAT1, STAT2, STAT3, STAT4, STAT5B, STAT6, STYX, STAT5A

Caption: (A) Model for SHIP-deficient mice. Stromal cell–derived IL-33 is released under stress or steady-state conditions through a pathway that is yet to be determined. IL-33 engages its receptor ST2 on stromal cells or, preferentially, on a committed population of myeloid cells. Signal transduction via the ST2→MyD88→IRAK4 axis promotes the secretion of several cytokines and growth factors promoting myoproliferation — among others GM-CSF and IL-6 — that bind to their respective receptors and activate the JAK2/STAT5 pathway (). SHIP is a negative regulator in this process, and impaired SHIP-mediated inhibition results in MPN-like disease. (B) IL-33 released by stromal cells in the human BM engages ST2 receptor on CD34+ HSPCs. Activation of cell signaling downstream of ST2 leads to the production of autocrine cytokines and growth factors that support proliferation.
